BioModels BIOMD0000000154: Zatorsky2006_p53_Model3

Organism: Homo sapiens
Publication: PMID 16773083
Annotated as: KEGG hsa04115, GO:0030330

The model reproduces Fig 6B of the paper for model 3. The model was reproduced using XPP.

Compartments: cell (size 1) BTO:0000093

Species
- p53: symbol x; initial 0.02; UniProt P04637 TP53
- Mdm2: symbol y; initial 0.02; UniProt Q00987 MDM2

Reactions
1. p53 production: (nothing) => p53
   rate = compartment * beta_x * psi
   GO:0006412
2. Mdm2 independent p53 degradation: p53 => (nothing)
   rate = compartment * alpha_x * x
   GO:0042176
3. Mdm2 dependent p53 degradation: p53 => (nothing)
   modifier: Mdm2 (raises the rate)
   rate = compartment * alpha_xy * y * x
   GO:0042176
4. p53 dependent Mdm2 production: (nothing) => Mdm2
   modifier: p53
   rate = compartment * beta_y * psi * delay(x, tau)
   GO:0006412
5. Mdm2 degradation: Mdm2 => (nothing)
   rate = compartment * alpha_y * y
   GO:0044257

Parameters
beta_x = 2.3; psi = 1; alpha_x = 0; alpha_xy = 120; beta_y = 24; alpha_y = 24; tau = 3.3